MNXR152203: murein D,D-endopeptidase (murein4px4px4p) (periplasm)

Reaction: three disacharide linked murein units (tetrapeptide crosslinked tetrapeptide (A2pm->D-ala) & tetrapeptide corsslinked tetrapeptide (A2pm->D-ala)) (middle of chain) (MNXM730139) + H2O (WATER) = three disacharide linked murein units (tetrapeptide crosslinked tetrapeptide (A2pm->D-ala), one uncrosslinked tetrapaptide) (middle of chain) (MNXM87122)
Not balanced or not checked.

The same reaction in each source database:
- ModelSEED rxn08898 (murein D,D-endopeptidase (murein4px4px4p) (periplasm); MDDEP4pp; murein D,D-endopeptidase (murein4px4px4p)): H2O + three disacharide linked murein units (tetrapeptide crosslinked tetrapeptide (A2pm->D-ala) & tetrapeptide corsslinked tetrapeptide (A2pm->D-ala)) (middle of chain) = three disacharide linked murein units (tetrapeptide crosslinked tetrapeptide (A2pm->D-ala), one uncrosslinked tetrapaptide) (middle of chain)
